monophosphoryl lipid A
Rattus norvegicus, Comparative Toxicogenomics Database, MeSH C048436

Monophosphoryl lipid A results in increased expression of mRNA:
- Calca, Hmox1 (PMID 11738242)

Monophosphoryl lipid A results in decreased expression of protein:
- Tnf (PMID 11408036)

Interactions in context:
- Capsaicin inhibits the reaction [monophosphoryl lipid A results in increased expression of CALCA mRNA] (PMID 11738242)
- zinc protoporphyrin inhibits the reaction [monophosphoryl lipid A results in increased expression of CALCA mRNA] (PMID 11738242)
- Capsaicin inhibits the reaction [monophosphoryl lipid A results in increased expression of HMOX1 mRNA] (PMID 11738242)
- Capsaicin inhibits the reaction [monophosphoryl lipid A results in decreased expression of TNF protein] (PMID 11408036)
